MNXR106449: nitric-oxide:acceptor oxidoreductase

Reaction: 2 nitrite + Reduced acceptor = 2 nitric oxide + Acceptor + 2 H2O
Not balanced or not checked.
Compounds:
- nitrite (MNXM107; chebi:16301), NO2, charge -1, SMILES O=N[O-]
- Reduced acceptor (MNXM1102419; keggC:C00030)
- nitric oxide (MNXM1107902; chebi:16480), NO, charge 0, SMILES [N]=O
- Acceptor (MNXM8975; keggC:C00028)
- H2O (WATER; mnx:WATER), H2O, charge 0, SMILES [H]O[H]
EC numbers: 1.7.2.1 (nitrite reductase (NO-forming))

The same reaction in each source database:
- KEGG R00280 (nitric-oxide:acceptor oxidoreductase): Acceptor + 2 Nitric oxide + 2 H2O <=> Reduced acceptor + 2 Nitrite
